A compound

## Properties
- Formula: C57H61O34
- Exact mass: 1289.3044
- Mol weight: 1290.0738

## Classification
- Glycosides > O-glycosides > Anthocyanin glycosides > Glycosylated cyanidin

The compound described above: Anemone blue anthocyanin 1
KEGG compound C12130

## Cross-references
- PubChem: 14277
- ChEBI: 31216
- NIKKAJI: J2.780.837I
